Organism: Arabidopsis thaliana

Ligands in cell-cell communication lists:
1. AT3G32980: listed by PlantPhoneDB; from BIOGRID
2. AT5G51890: listed by PlantPhoneDB; from BIOGRID
3. AT5G64120: listed by PlantPhoneDB; from BIOGRID
4. CDC48C (Cell division control protein 48 homolog C): listed by PlantPhoneDB; from BIOGRID
5. ESM1 (GDSL esterase/lipase ESM1): listed by PlantPhoneDB; from BIOGRID
6. EXO (Protein EXORDIUM): listed by PlantPhoneDB; from BIOGRID
7. GGH3 (Probable gamma-glutamyl hydrolase 3): listed by PlantPhoneDB; from BIOGRID
8. MPL1: listed by PlantPhoneDB; from BIOGRID
9. PRXCB: listed by PlantPhoneDB; from BIOGRID
10. Prx37: listed by PlantPhoneDB; from BIOGRID
11. TCH4: listed by PlantPhoneDB; from BIOGRID

Receptor: RGS1
Protein name: Regulator of G protein signaling 1